enviPath rule 3-Methyl-cis,cis-muconate > 4-Methyl-3-oxoadipate: [#6:12]\[#6:3](\[#6:2]([H])=[#6:1]([H])/[#6:7](-[#8-:11])=[O:10])=[#6:4]([H])\[#6:6](-[#8-:9])=[O:8]>>[#6:12]-[#6:3](-[#6:4]-[#6:6](-[#8-:9])=[O:8])-[#6:2](=O)-[#6:1]-[#6:7](-[#8-:11])=[O:10]

[#6:12]\[#6:3](\[#6:2]([H])=[#6:1]([H])/[#6:7](-[#8-:11])=[O:10])=[#6:4]([H])\[#6:6](-[#8-:9])=[O:8]
[#6:12]-[#6:3](-[#6:4]-[#6:6](-[#8-:9])=[O:8])-[#6:2](=O)-[#6:1]-[#6:7](-[#8-:11])=[O:10]